MNXR182240: RXN-1863.c.metaexp.BETA-D-FRUCTOSE

Reaction: beta-D-fructose + neokestose = 6G,6-kestotetraose + H2O
Mass and charge balanced.
EC numbers: 3.2.1.-

The same reaction in each source database:
- ModelSEED rxn37234 (RXN-1863.c.metaexp.BETA-D-FRUCTOSE): H2O + 6G,6-kestotetraose = 6G-kestotriose + beta-D-Fructose
- ModelSEED rxn37235 (RXN-1863.v.metaexp.BETA-D-FRUCTOSE): H2O + 6G,6-kestotetraose = 6G-kestotriose + beta-D-Fructose
